Rv0023 regulon
Mycobacterium tuberculosis H37Rv, CoryneRegNet 7

Regulator gene: transcriptional regulator

Activated targets (31):
- dnaN (Rv0002), DNA polymerase III subunit beta: site GTCGAAGTATTCGGC, experimental (Minch et al. 2015), PMID 25581030
- Rv0057, hypothetical protein: site CCGCAGATGTGGTTGCTGCC and CCGCAGATGTGGTTGCTGCC and CCGCAGATGTGGTTGCTGCC, experimental (Minch et al. 2015), PMID 25581030
- fadE5 (Rv0244c), acyl-CoA dehydrogenase FadE5: site GACGTCGACG, experimental (Minch et al. 2015), PMID 25581030
- Rv0245, oxidoreductase: site GACGTCGACG, experimental (Minch et al. 2015), PMID 25581030
- Rv0268c, hypothetical protein: site CGTCGTCGACGATGTA, experimental (Minch et al. 2015), PMID 25581030
- fba (Rv0363c), fructose-bisphosphate aldolase: site GCCGACGATGTCGAA, experimental (Minch et al. 2015), PMID 25581030
Operon starting at Rv0690c
  - Rv0691c, mycofactocin biosynthesis transcriptional regulator MftR: site CGTCGACGTAGTCGGTG, experimental (Minch et al. 2015), PMID 25581030
- Rv1052, hypothetical protein: site CGTAACCGACTTCGTAGCG, experimental (Minch et al. 2015), PMID 25581030
- Rv1056, hypothetical protein: experimental (Minch et al. 2015), PMID 25581030
- prpD (Rv1130), 2-methylcitrate dehydratase: site TCGAAGAATTCGTCGCCC, experimental (Minch et al. 2015), PMID 25581030
- lipX (Rv1169c), lipase LipX: site GACGACGGTATCGACGCC, experimental (Minch et al. 2015), PMID 25581030
- sigE (Rv1221), ECF RNA polymerase sigma factor SigE: site GTTGCCGACGGTG, experimental (Minch et al. 2015), PMID 25581030
- Rv1805c, hypothetical protein: site ACGACGCTGTCGCAGC, experimental (Minch et al. 2015), PMID 25581030
Operon starting at Rv1874
  - Rv1875, hypothetical protein: site CGGTGTCGATGTTCTGGTT, experimental (Minch et al. 2015), PMID 25581030
- Rv1954c, hypothetical protein: site CGACGCCGACGACCTTGA, experimental (Minch et al. 2015), PMID 25581030
- mce3R (Rv1963c), transcriptional repressor Mce3R: site GTCGACGAATTCGCCG, experimental (Minch et al. 2015), PMID 25581030
- Rv1986, amino acid transporter: site TTCGACGGTCTCGGCGAC, experimental (Minch et al. 2015), PMID 25581030
- cmtR (Rv1994c), HTH-type transcriptional regulator CmtR: site ACGATATCGTTAAC, experimental (Minch et al. 2015), PMID 25581030
- Rv1995, hypothetical protein: site CGCCGACGTCGTTGCCG, experimental (Minch et al. 2015), PMID 25581030
Operon starting at Rv2028c
  - Rv2034, ArsR family HTH-type transcriptional repressor: site CGACGCCGATG, experimental (Minch et al. 2015), PMID 25581030
- PE22 (Rv2107), PE family protein PE22: site TGTACGATTTTGTCAC, experimental (Minch et al. 2015), PMID 25581030
- Rv2254c, integral membrane protein: site CCGACGATTTCG, experimental (Minch et al. 2015), PMID 25581030
- Rv2640c, ArsR family transcriptional regulator: site GCTGCCGAAGGTCTCGGAGT, experimental (Minch et al. 2015), PMID 25581030
- Rv2991, hypothetical protein: site TGACGATGTCGGCG, experimental (Minch et al. 2015), PMID 25581030
Operon starting at Rv3249c
  - alkB (Rv3252c), transmembrane alkane 1-monooxygenase AlkB: site CGTCGTAGACGTAGTCGCAGAC, experimental (Minch et al. 2015), PMID 25581030
- Rv3269, hypothetical protein: site CGAAGCCGACGCCGTCGTCAA, experimental (Minch et al. 2015), PMID 25581030
- lat (Rv3290c), L-lysine-epsilon aminotransferase: site TCGACGATATCGAT, experimental (Minch et al. 2015), PMID 25581030
Operon starting at Rv3437
  - Rv3440c, hypothetical protein: site CGGAGCCGACGAAGTC, experimental (Minch et al. 2015), PMID 25581030
- kshA (Rv3526), 3-ketosteroid-9-alpha-monooxygenase oxygenase subunit: site TCGATGGTGACGTCGC, experimental (Minch et al. 2015), PMID 25581030
- ctpJ (Rv3743c), cation transporter ATPase J: site TAAATGGCTTCGTCA, experimental (Minch et al. 2015), PMID 25581030
- nmtR (Rv3744), HTH-type transcriptional regulator NmtR: site TCGACTTTCTCGATGA, experimental (Minch et al. 2015), PMID 25581030

Repressed targets (46):
Operon starting at Rv0005
  - gyrA (Rv0006), DNA gyrase subunit A: site CGACGCCGATGTTG, experimental (Minch et al. 2015), PMID 25581030
Operon starting at Rv0114
  - hddA (Rv0115), D-alpha-D-heptose-7-phosphate kinase HddA: site ACGTAGTCGCCGAC, experimental (Minch et al. 2015), PMID 25581030
- yrbE1A (Rv0167), membrane protein: site CGTTGTCGACGTCGT, experimental (Minch et al. 2015), PMID 25581030
Operon starting at Rv0167
  - lprK (Rv0173), Mce family lipoprotein LprK: site CGTTGTCGACGTCGT, experimental (Minch et al. 2015), PMID 25581030
  - mce1F (Rv0174), Mce family protein Mce1F: site CGTTGTCGACGTCGT, experimental (Minch et al. 2015), PMID 25581030
- PPE7 (Rv0354c), PPE family protein PPE7: site CGAAGCCGATGTTGCCGGTGC, experimental (Minch et al. 2015), PMID 25581030
- secE2 (Rv0379), protein translocase subunit SecE: site CCGATGATGTCGATCAC, experimental (Minch et al. 2015), PMID 25581030
Operon starting at Rv0402c
  - fadD30 (Rv0404), long-chain-fatty-acid--AMP ligase FadD30: experimental (Minch et al. 2015), PMID 25581030
  - Rv0412c, membrane protein: experimental (Minch et al. 2015), PMID 25581030
- Rv0424c, hypothetical protein: site AGTCGATGAGTTCGA and AGTCGATGAGTTCGA, experimental (Minch et al. 2015), PMID 25581030
- mazF1 (Rv0456A), toxin MazF1: site TCGATGTTTTCGT, experimental (Minch et al. 2015), PMID 25581030
- vapB6 (Rv0657c), antitoxin VapB6: site TCCGACGGTATCGAAG, experimental (Minch et al. 2015), PMID 25581030
Operon starting at Rv0667
  - rpoC (Rv0668), DNA-directed RNA polymerase subunit beta': site TCGAAGAAGTTGACGTC, experimental (Minch et al. 2015), PMID 25581030
- Rv0961, integral membrane protein: site GTAGCCGACGATGTT and GTAGCCGACGATGTT, experimental (Minch et al. 2015), PMID 25581030
- pimE (Rv1159), polyprenol-phosphate-mannose-dependent alpha-(1-2)-phosphatidylinositol pentamannoside mannosyltransferase: experimental (Minch et al. 2015), PMID 25581030
- Rv1503c, pseudo: site CGAATTAGTCGCTGCC, experimental (Minch et al. 2015), PMID 25581030
Operon starting at Rv1633
  - Rv1638A, hypothetical protein: site TCGACGAACTCGCCGC, experimental (Minch et al. 2015), PMID 25581030
- PPE35 (Rv1918c), PPE family protein PPE35: experimental (Minch et al. 2015), PMID 25581030
- Rv2000, hypothetical protein: site GCCGACGAGATCGC, experimental (Minch et al. 2015), PMID 25581030
Operon starting at Rv2313c
  - Rv2323c, hypothetical protein: site TCGCCGACAATATAGATCC and TCGCCGACAATATAGATCC, experimental (Minch et al. 2015), PMID 25581030
- Rv2452c, hypothetical protein: site CGATGCCGAAGTGG and CGATGCCGAAGTGG, experimental (Minch et al. 2015), PMID 25581030
- Rv2723, integral membrane protein: site AGGACGTAGTCGA, experimental (Minch et al. 2015), PMID 25581030
- Rv2779c, Lrp/AsnC family transcriptional regulator: site GGTCGACGTCTTCGGCACC and GGTCGACGTCTTCGGCACC, experimental (Minch et al. 2015), PMID 25581030
- lppW (Rv2905), lipoprotein LppW: site TGTCGACGAAGT, experimental (Minch et al. 2015), PMID 25581030
Operon starting at Rv2930
  - drrA (Rv2936), daunorubicin ABC transporter ATP-binding protein DrrA: site CGATGCCGACCACGTC, experimental (Minch et al. 2015), PMID 25581030
Operon starting at Rv2946c
  - fadD22 (Rv2948c), p-hydroxybenzoyl--AMP ligase: site GACACCGAGGTTATCGG and GACACCGAGGTTATCGG, experimental (Minch et al. 2015), PMID 25581030
- pca (Rv2967c), pyruvate carboxylase: site GTCGACTTTTTCGATG, experimental (Minch et al. 2015), PMID 25581030
Operon starting at Rv3867
  - eccA1 (Rv3868), ESX-1 secretion system protein EccA1: site CGAAGCCGAAGTGTTCGCCACC, experimental (Minch et al. 2015), PMID 25581030
- espI (Rv3876), ESX-1 secretion-associated protein EspI: site GTCGCCGACGAT, experimental (Minch et al. 2015), PMID 25581030
- Rv1184c, hypothetical protein: site CGACGTTGTCGC, experimental (Minch et al. 2015), PMID 25581030
Operon starting at Rv1226c
  - Rv1230c, membrane protein: site GACGTGGTCGCTGAC, experimental (Minch et al. 2015), PMID 25581030
- glgB (Rv1326c), 1,4-alpha-glucan branching protein: site CGATGCGGATGTAATTGG, experimental (Minch et al. 2015), PMID 25581030
- Rv1339, hypothetical protein: site ACGTAGACGATGT and ACGTAGACGATGT, experimental (Minch et al. 2015), PMID 25581030
- lipL (Rv1497), esterase LipL: site CCGACGGTTTCGAT, experimental (Minch et al. 2015), PMID 25581030
Operon starting at Rv1530
  - Rv1534, transcriptional regulator: site GCAGACGTCGTTGTCGAC and GCAGACGTCGTTGTCGAC, experimental (Minch et al. 2015), PMID 25581030
- lipP (Rv2463), esterase/lipase LipP: site GGCGTCGACGTCGT, experimental (Minch et al. 2015), PMID 25581030
Operon starting at Rv2472
  - Rv2474c, hypothetical protein: site GCCGATGGTATCGCTGAC, experimental (Minch et al. 2015), PMID 25581030
Operon starting at Rv2498c
  - fadE19 (Rv2500c), acyl-CoA dehydrogenase FadE19: site CGAAGTAGTCGCCGCC and CGAAGTAGTCGCCGCC, experimental (Minch et al. 2015), PMID 25581030
- Rv2722, hypothetical protein: site AGACGGTATCGC and AGACGGTATCGC, experimental (Minch et al. 2015), PMID 25581030
- Rv2990c, hypothetical protein: site TGACGATGTCGGCG, experimental (Minch et al. 2015), PMID 25581030
Operon starting at Rv3145
  - nuoF (Rv3150), NADH-quinone oxidoreductase subunit F: site GTCGAAGA, experimental (Minch et al. 2015), PMID 25581030
  - nuoG (Rv3151), NADH-quinone oxidoreductase subunit G: site GTCGAAGA, experimental (Minch et al. 2015), PMID 25581030
- Rv3216, pseudo: site AGGTCGACGAGATAGCCG, experimental (Minch et al. 2015), PMID 25581030
Operon starting at Rv3492c
  - mce4A (Rv3499c), Mce family protein Mce4A: experimental (Minch et al. 2015), PMID 25581030
  - yrbE4B (Rv3500c), integral membrane protein: experimental (Minch et al. 2015), PMID 25581030
- Rv3631, transferase: site CGCAGACGACGTGGTCGAAGA, experimental (Minch et al. 2015), PMID 25581030
